Tec-Campos2020 - Azotobacter vinelandii DJ metabolism (BioModels MODEL2204190001): Transport reactions (part 8 of 8)
Organism: Azotobacter vinelandii
802 reactions and 449 genes.

691. Arbutin transport via PEP:Pyr PTS (periplasm) (ARBTptspp)
   Phosphoenolpyruvate [cytosol] + Arbutin [periplasm] => Arbutin 6-phosphate [cytosol] + Pyruvate [cytosol]
   Genes: Avin_12190 and Avin_12210

692. Pyridoxal transport via diffusion (extracellular) (PYDXtex)
   Pyridoxal [extracellular space] <=> Pyridoxal [periplasm]
   Genes: Avin_09190 or Avin_16650 or Avin_22010 or Avin_26940 or Avin_27200 or Avin_33610 or Avin_41140 or Avin_50210 or Avin_50270 or Avin_51360 or Avin_10930 or Avin_51430 or Avin_51630

693. Pyridoxal import (PYDXtpp)
   Pyridoxal [periplasm] => Pyridoxal [cytosol]

694. Pyridoxine transport via diffusion (extracellular) (PYDXNtex)
   Pyridoxine [extracellular space] <=> Pyridoxine [periplasm]
   Genes: Avin_09190 or Avin_16650 or Avin_22010 or Avin_26940 or Avin_27200 or Avin_33610 or Avin_41140 or Avin_50210 or Avin_50270 or Avin_51360 or Avin_10930 or Avin_51430 or Avin_51630

695. Pyridoxine import (PYDXNtpp)
   Pyridoxine [periplasm] => Pyridoxine [cytosol]

696. Pyridoxamine transport via diffusion (extracellular) (PYDAMtex)
   Pyridoxamine [extracellular space] <=> Pyridoxamine [periplasm]
   Genes: Avin_09190 or Avin_16650 or Avin_22010 or Avin_26940 or Avin_27200 or Avin_33610 or Avin_41140 or Avin_50210 or Avin_50270 or Avin_51360 or Avin_10930 or Avin_51430 or Avin_51630

697. Pyridoxamine import (PYDAMtpp)
   Pyridoxamine [periplasm] => Pyridoxamine [cytosol]

698. Chitobiose transport via diffusion (extracellular to periplasm) (CHTBStex)
   N,N'-diacetylchitobiose [extracellular space] <=> N,N'-diacetylchitobiose [periplasm]
   Genes: Avin_09190 or Avin_16650 or Avin_22010 or Avin_26940 or Avin_27200 or Avin_33610 or Avin_41140 or Avin_50210 or Avin_50270 or Avin_51360 or Avin_10930 or Avin_51430 or Avin_51630

699. Chitobiose transport via PEP:Pyr PTS (periplasm) (CHTBSptspp)
   N,N'-diacetylchitobiose [periplasm] + Phosphoenolpyruvate [cytosol] => Diacetylchitobiose-6-phosphate [cytosol] + Pyruvate [cytosol]
   Genes: Avin_12190 and Avin_20670 and Avin_12210

700. 23dhbsz3 Fe III transport via ABC system periplasm (DHBSZ3FEabcpp)
   ATP [cytosol] + H2O [cytosol] + 2-3-dihydroxybenzoylserine trimer-Fe-III [periplasm] => H+ [cytosol] + ADP [cytosol] + Phosphate [cytosol] + 2-3-dihydroxybenzoylserine trimer-Fe-III [cytosol]
   Genes: Avin_21210

701. Na+/ 2,3-Dioxo-L-gulonate symport (periplasm) (23DOGULNt4pp)
   Sodium [periplasm] + 2,3-Dioxo-L-gulonate [periplasm] => 2,3-Dioxo-L-gulonate [cytosol] + Sodium [cytosol]

702. D-xylonate transport via diffusion (extracellular) (DXYLONtex)
   D-Xylonate [extracellular space] <=> D-Xylonate [periplasm]
   Genes: Avin_09190 or Avin_16650 or Avin_22010 or Avin_26940 or Avin_27200 or Avin_33610 or Avin_41140 or Avin_50210 or Avin_50270 or Avin_51360 or Avin_10930 or Avin_51430 or Avin_51630

703. D-xylonate reversible tranposrt (periplasm) (DXYLONtpp)
   D-Xylonate [periplasm] <=> D-Xylonate [cytosol]

704. Pseudouridine transport via diffusion (extracellular to periplasm) (PSURItex)
   Pseudouridine [extracellular space] <=> Pseudouridine [periplasm]
   Genes: Avin_09190 or Avin_16650 or Avin_22010 or Avin_26940 or Avin_27200 or Avin_33610 or Avin_41140 or Avin_50210 or Avin_50270 or Avin_51360 or Avin_10930 or Avin_51430 or Avin_51630

705. Pseudouridine transport via permease (PSURItpp)
   Pseudouridine [periplasm] => Pseudouridine [cytosol]
   Genes: Avin_17440

706. F- efflux transport (Ftpp)
   Fluoride [cytosol] => Fluoride [periplasm]
   Genes: Avin_28190

707. Fluoride transport via diffusion (Ftex)
   Fluoride [periplasm] <=> Fluoride [extracellular space]
   Genes: Avin_09190 or Avin_16650 or Avin_22010 or Avin_26940 or Avin_27200 or Avin_33610 or Avin_41140 or Avin_50210 or Avin_50270 or Avin_51360 or Avin_10930 or Avin_51430 or Avin_51630

708. 2,3-dihydroxypropane 1-sulfonate transporter (DHPStr)
   2,3-Dihydroxypropane-1-sulfonate [cytosol] => 2,3-Dihydroxypropane-1-sulfonate [periplasm]
   Genes: Avin_03770 or Avin_05800 or Avin_05840 or Avin_07080 or Avin_07690 or Avin_16310 or Avin_16360 or Avin_17740 or Avin_21230 or Avin_22510 or Avin_25090 or Avin_25970 or Avin_26820 or Avin_32660 or Avin_32890 or Avin_33770 or Avin_34670 or Avin_35500 or Avin_35770 or Avin_35870 or Avin_35900 or Avin_38000 or Avin_39950 or Avin_42320 or Avin_45070 or Avin_45180 or Avin_46710 or Avin_48020 or Avin_49260 or Avin_49890 or Avin_51110 or Avin_51290

709. 2,3-dihydroxypropane 1-sulfonate transport via diffusion (DHPStex)
   2,3-Dihydroxypropane-1-sulfonate [extracellular space] <=> 2,3-Dihydroxypropane-1-sulfonate [periplasm]
   Genes: Avin_09190 or Avin_16650 or Avin_22010 or Avin_26940 or Avin_27200 or Avin_33610 or Avin_41140 or Avin_50210 or Avin_50270 or Avin_51360 or Avin_10930 or Avin_51430 or Avin_51630

710. Cellobiose transport transport via diffusion extracellular to periplasm (CLBtex)
   Cellobiose [extracellular space] <=> Cellobiose [periplasm]
   Genes: Avin_09190 or Avin_16650 or Avin_22010 or Avin_26940 or Avin_27200 or Avin_33610 or Avin_41140 or Avin_50210 or Avin_50270 or Avin_51360 or Avin_10930 or Avin_51430 or Avin_51630

711. Cholate transport via proton antiport (CHOLATEtpp)
   H+ [periplasm] + Cholate c [cytosol] => H+ [cytosol] + Cholate c [periplasm]
   Genes: Avin_03770 or Avin_05800 or Avin_05840 or Avin_07080 or Avin_07690 or Avin_16310 or Avin_16360 or Avin_17740 or Avin_21230 or Avin_22510 or Avin_25090 or Avin_25970 or Avin_26820 or Avin_32660 or Avin_32890 or Avin_33770 or Avin_34670 or Avin_35500 or Avin_35770 or Avin_35870 or Avin_35900 or Avin_38000 or Avin_39950 or Avin_42320 or Avin_45070 or Avin_45180 or Avin_46710 or Avin_48020 or Avin_49260 or Avin_49890 or Avin_51110 or Avin_51290

712. Cystine efflux transport (CYSItpp)
   L Cystine [cytosol] => L Cystine [periplasm]
   Genes: Avin_10850 or Avin_29710 or Avin_38630 or Avin_39760 or Avin_46360 or Avin_48150

713. L cystine transport via diffusion extracellular to periplasm (CYSItex)
   L Cystine [extracellular space] <=> L Cystine [periplasm]
   Genes: Avin_09190 or Avin_16650 or Avin_22010 or Avin_26940 or Avin_27200 or Avin_33610 or Avin_41140 or Avin_50210 or Avin_50270 or Avin_51360 or Avin_10930 or Avin_51430 or Avin_51630

714. Transport of poly-?-1,6-N-acetyl-D-glucosamine (poly-?-1,6-N-acetyl-D-glucosamine synthase) (PUACGAMtr)
   Poly-?-1,6-N-acetyl-D-glucosamine [cytosol] => Poly-?-1,6-N-acetyl-D-glucosamine [periplasm]

715. Phosphate reversible transport via symport (periplasm) (PIt2rpp)
   H+ [periplasm] + Phosphate [periplasm] => H+ [cytosol] + Phosphate [cytosol]
   Genes: Avin_04880 or Avin_10600 or Avin_01780 or Avin_03420

716. L-leucine reversible transport via proton symport (periplasm) (LEUt2rpp)
   H+ [periplasm] + L-Leucine [periplasm] => H+ [cytosol] + L-Leucine [cytosol]
   Genes: Avin_43510 or Avin_43520 or Avin_43530 or Avin_43540 or Avin_43710 or Avin_43720 or Avin_43730 or Avin_43750 or Avin_43760 or Avin_43770 or Avin_43780

717. Guanosine transport out via proton antiport (periplasm) (GSNt3pp)
   H+ [periplasm] + Guanosine [cytosol] => H+ [cytosol] + Guanosine [periplasm]
   Genes: Avin_17440 or Avin_23770

718. FAD transporter, periplasm (FADt)
   FAD [cytosol] => FAD [periplasm]
   Genes: Avin_29880

719. FAD transport, outer membrane (FADtex)
   FAD [periplasm] <=> FAD [extracellular space]
   Genes: Avin_09190 or Avin_16650 or Avin_22010 or Avin_26940 or Avin_27200 or Avin_33610 or Avin_41140 or Avin_50210 or Avin_50270 or Avin_51360 or Avin_10930 or Avin_51430 or Avin_51630

720. 4-hydroxybenzoate transport out via antiporter (4HBZt3pp)
   H+ [periplasm] + 4-Hydroxybenzoate [cytosol] => H+ [cytosol] + 4-Hydroxybenzoate [periplasm]
   Genes: Avin_02690 or Avin_17300 or Avin_20360

721. 2-Deoxy-D-glucose transport via diffusion (extracellular) (2DGLCtex)
   2 Deoxy D glucose [extracellular space] <=> 2 Deoxy D glucose [periplasm]
   Genes: Avin_09190 or Avin_16650 or Avin_22010 or Avin_26940 or Avin_27200 or Avin_33610 or Avin_41140 or Avin_50210 or Avin_50270 or Avin_51360 or Avin_10930 or Avin_51430 or Avin_51630

722. 2-Deoxy-D-glucose transport via PEP:Pyr PTS (periplasm) (2DGLCptspp)
   Phosphoenolpyruvate [cytosol] + 2 Deoxy D glucose [periplasm] => 2 Deoxy D glucose 6 phosphate [cytosol] + Pyruvate [cytosol]
   Genes: Avin_12750 and Avin_12190 and Avin_12210 and Avin_12770

723. Sulphoquinovose transport via diffusion (SQtex)
   Sulphoquinovose [extracellular space] <=> Sulphoquinovose [periplasm]
   Genes: Avin_09190 or Avin_16650 or Avin_22010 or Avin_26940 or Avin_27200 or Avin_33610 or Avin_41140 or Avin_50210 or Avin_50270 or Avin_51360 or Avin_10930 or Avin_51430 or Avin_51630

724. Sulfoquinovose transporter (SQtr)
   Sulphoquinovose [periplasm] => Sulphoquinovose [cytosol]
   Genes: Avin_03770 or Avin_05800 or Avin_05840 or Avin_07080 or Avin_07690 or Avin_16310 or Avin_16360 or Avin_17740 or Avin_21230 or Avin_22510 or Avin_25090 or Avin_25970 or Avin_26820 or Avin_32660 or Avin_32890 or Avin_33770 or Avin_34670 or Avin_35500 or Avin_35770 or Avin_35870 or Avin_35900 or Avin_38000 or Avin_39950 or Avin_42320 or Avin_45070 or Avin_45180 or Avin_46710 or Avin_48020 or Avin_49260 or Avin_49890 or Avin_51110 or Avin_51290

725. Uric acid transport (URATEtex)
   Urate [extracellular space] <=> Urate [periplasm]
   Genes: Avin_09190 or Avin_16650 or Avin_22010 or Avin_26940 or Avin_27200 or Avin_33610 or Avin_41140 or Avin_50210 or Avin_50270 or Avin_51360 or Avin_10930 or Avin_51430 or Avin_51630

726. Uric acid transporter (URATEtpp)
   H+ [periplasm] + Urate [periplasm] => H+ [cytosol] + Urate [cytosol]

727. Cob(1)alamin transport via ton system (extermal) (CBL1tonex)
   H+ [periplasm] + Cob(I)alamin [extracellular space] => H+ [cytosol] + Cob(I)alamin [periplasm]
   Genes: Avin_08080 and Avin_10620 and Avin_10630 and Avin_07860 and Avin_06810 and Avin_26440

728. Cob(1)alamin transport via ABC system (periplasm) (CBL1abcpp), EC 3.6.3.33
   ATP [cytosol] + H2O [cytosol] + Cob(I)alamin [periplasm] => H+ [cytosol] + Cob(I)alamin [cytosol] + ADP [cytosol] + Phosphate [cytosol]
   Genes: Avin_06810 and Avin_07860 and Avin_26440 and Avin_27480

729. Cobinamide transport via ton system (extermal) (CBItonex)
   H+ [periplasm] + Cobinamide [extracellular space] => H+ [cytosol] + Cobinamide [periplasm]
   Genes: Avin_08080 and Avin_10620 and Avin_10630 and Avin_07860 and Avin_06810 and Avin_26440

730. Cobinamide transport via ABC system (uptake, periplasm) (CBIuabcpp), EC 3.6.3.33
   Cobinamide [periplasm] + ATP [cytosol] + H2O [cytosol] => H+ [cytosol] + ADP [cytosol] + Phosphate [cytosol] + Cobinamide [cytosol]
   Genes: Avin_06810 and Avin_07860 and Avin_26440 and Avin_27480

731. Methane Transport(periplasm) (CH4t2pp)
   Methane [cytosol] => Methane [periplasm]

732. Cesium transport via diffusion (CS1tex)
   Cesium ion [extracellular space] <=> Cesium ion [periplasm]
   Genes: Avin_29820

733. Adenosylcobalimin transport via ton system (extermal) (ADOCBLtonex)
   Adenosylcobalamin [extracellular space] + H+ [periplasm] => H+ [cytosol] + Adenosylcobalamin [periplasm]
   Genes: Avin_08080 and Avin_10620 and Avin_10630 and Avin_07860 and Avin_06810 and Avin_26440

734. Adenosylcobalamin transport via ABC system (periplasm) (ADOCBLabcpp)
   ATP [cytosol] + Adenosylcobalamin [periplasm] + H2O [cytosol] => H+ [cytosol] + Adenosylcobalamin [cytosol] + ADP [cytosol] + Phosphate [cytosol]
   Genes: Avin_07860 and Avin_06810 and Avin_26440 and Avin_27480

735. Methylphosphonic acid transport via diffusion (extracellular to periplasm) (MEPNtex)
   Methylphosphonic acid [extracellular space] <=> Methylphosphonic acid [periplasm]
   Genes: Avin_09190 or Avin_16650 or Avin_22010 or Avin_26940 or Avin_27200 or Avin_33610 or Avin_41140 or Avin_50210 or Avin_50270 or Avin_51360 or Avin_10930 or Avin_51430 or Avin_51630

736. Methylpshophonic acid abc transporter (MEPNabcpp)
   Methylphosphonic acid [periplasm] + ATP [cytosol] + H2O [cytosol] => H+ [cytosol] + Methylphosphonic acid [cytosol] + ADP [cytosol] + Phosphate [cytosol]
   Genes: (Avin_02540 or Avin_17510 or Avin_19760 or Avin_19770) and (Avin_02550 or Avin_19790 or Avin_47110) and (Avin_02560 or Avin_17520 or Avin_19780)

737. P-aminobenzoyl glutamate transport via diffusion (extracellular to periplasm) (4ABZGLUtex)
   4-aminobenzoyl-glutamate [extracellular space] <=> 4-aminobenzoyl-glutamate [periplasm]
   Genes: Avin_09190 or Avin_16650 or Avin_22010 or Avin_26940 or Avin_27200 or Avin_33610 or Avin_41140 or Avin_50210 or Avin_50270 or Avin_51360 or Avin_10930 or Avin_51430 or Avin_51630

738. P-aminobenzoyl glutamate:H+ symporter (4ABZGLUtr)
   H+ [periplasm] + 4-aminobenzoyl-glutamate [periplasm] <=> H+ [cytosol] + 4-aminobenzoyl-glutamate [cytosol]

739. L-valine reversible transport via proton symport (periplasm) (VALt2rpp)
   L-Valine [periplasm] + H+ [periplasm] => H+ [cytosol] + L-Valine [cytosol]
   Genes: Avin_43510 or Avin_43520 or Avin_43530 or Avin_43540 or Avin_43710 or Avin_43720 or Avin_43730 or Avin_43750 or Avin_43760 or Avin_43770 or Avin_43780 or Avin_24430

740. 1-O-methyl-Beta-D-glucuronate via diffusion (extracellular) (METGLCURtex)
   1-O-methyl-Beta-D-glucuronate [extracellular space] <=> 1-O-methyl-Beta-D-glucuronate [periplasm]
   Genes: Avin_09190 or Avin_16650 or Avin_22010 or Avin_26940 or Avin_27200 or Avin_33610 or Avin_41140 or Avin_50210 or Avin_50270 or Avin_51360 or Avin_10930 or Avin_51430 or Avin_51630

741. 1-O-methyl-Beta-D-glucuronate transport via proton symport (periplasm) (METGLCURt2pp)
   H+ [periplasm] + 1-O-methyl-Beta-D-glucuronate [periplasm] => 1-O-methyl-Beta-D-glucuronate [cytosol] + H+ [cytosol]

742. FMN transporter, periplasm (FMNt)
   FMN [cytosol] => FMN [periplasm]
   Genes: Avin_29880

743. FMN transport, outer membrane (FMNtex)
   FMN [periplasm] <=> FMN [extracellular space]
   Genes: Avin_09190 or Avin_16650 or Avin_22010 or Avin_26940 or Avin_27200 or Avin_33610 or Avin_41140 or Avin_50210 or Avin_50270 or Avin_51360 or Avin_10930 or Avin_51430 or Avin_51630

744. Ai2 transport, outer membrane (AI2tex)
   (2R,4S)-2-methyl-2,3,3,4-tetrahydroxytetrahydrofuran [extracellular space] <=> (2R,4S)-2-methyl-2,3,3,4-tetrahydroxytetrahydrofuran [periplasm]
   Genes: Avin_09190 or Avin_16650 or Avin_22010 or Avin_26940 or Avin_27200 or Avin_33610 or Avin_41140 or Avin_50210 or Avin_50270 or Avin_51360 or Avin_10930 or Avin_51430 or Avin_51630

745. Autoinducer-2 ABC transporter (AI2abcpp)
   (2R,4S)-2-methyl-2,3,3,4-tetrahydroxytetrahydrofuran [periplasm] + ATP [cytosol] + H2O [cytosol] => H+ [cytosol] + (2R,4S)-2-methyl-2,3,3,4-tetrahydroxytetrahydrofuran [cytosol] + ADP [cytosol] + Phosphate [cytosol]

746. Quorum signal AI-2 exporter (AI2tpp)
   (2R,4S)-2-methyl-2,3,3,4-tetrahydroxytetrahydrofuran [cytosol] => (2R,4S)-2-methyl-2,3,3,4-tetrahydroxytetrahydrofuran [periplasm]

747. Copper transport out via permease (no H+) (CUt2pp)
   Cu+ [cytosol] => Cu+ [periplasm]
   Genes: Avin_41090

748. D-arabinitol transport in via proton symporter (ABTpp2)
   H+ [extracellular space] + D-Arabitol [extracellular space] => H+ [cytosol] + D-Arabitol [cytosol]
   Genes: Avin_16580 or Avin_20300

749. D-Arabitol transport (periplasm to cytoplasm) (ABTDpp)
   H+ [periplasm] + D-Arabitol [periplasm] <=> H+ [cytosol] + D-Arabitol [cytosol]

750. Ydroxyphenylacetate transport in via proton symporter (HPACt2r)
   H+ [extracellular space] + 4-Hydroxyphenylacetate [extracellular space] <=> H+ [cytosol] + 4-Hydroxyphenylacetate [cytosol]
   Genes: Avin_32660

751. NADH: quinone oxidoreductas, NQR-type (NADHNQR)
   4 H+ [cytosol] + Ubiquinone-8 [cytosol] + Sodium [cytosol] + NADH [cytosol] <=> 3 H+ [periplasm] + NAD+ [cytosol] + Sodium [periplasm] + Ubiquinol-8 [cytosol]
   Genes: Avin_14600 and Avin_14630 and Avin_14610 and Avin_14640 and Avin_14620 and Avin_14590

752. Ribitol transport in via proton symporter (Rbtt2)
   H+ [extracellular space] + Ribitol [extracellular space] => H+ [cytosol] + Ribitol [cytosol]
   Genes: Avin_16580 or Avin_20300

753. H+/Isovalerate symport (periplasm) (3MBt2pp)
   H+ [periplasm] + 3-Methylbutanoic acid [periplasm] => H+ [cytosol] + 3-Methylbutanoic acid [cytosol]
   Genes: Avin_35030

754. Na+/Isovalerate symport (periplasm) (3MBt4pp)
   Sodium [periplasm] + 3-Methylbutanoic acid [periplasm] => Sodium [cytosol] + 3-Methylbutanoic acid [cytosol]
   Genes: Avin_35030

755. Chromate transport via ABC system (periplasm) (CRO4abcpp)
   ATP [cytosol] + H2O [cytosol] + Chromate [periplasm] => H+ [cytosol] + ADP [cytosol] + Phosphate [cytosol] + Chromate [cytosol]
   Genes: Avin_03370 or Avin_07290 or Avin_08090 or Avin_14020 or Avin_21300 or Avin_21980 or Avin_22550 or Avin_27370 or Avin_29410 or Avin_30910 or Avin_31130 or Avin_31750 or Avin_44540 or Avin_48750 or Avin_50650 or (Avin_31720 and Avin_31730 and Avin_31740)

756. Cytochrome-c oxidase (2 protons translocated) periplasm (CYOO2pp), EC 1.9.3.1
   4 H+ [cytosol] + 0.5 O2 [cytosol] + 2 Ferrocytochrome C [cytosol] => 2 H+ [periplasm] + H2O [cytosol] + 2 Ferricytochrome c [cytosol]
   Genes: (Avin_01010 and Avin_00990 and Avin_01020) or (Avin_11180 and Avin_00990 and Avin_01020)

757. Periplasmic Cytochromes Intracellular cytochrome electron transfer (proton coupled, 1 H+ in) (PPCCYTC1pp)
   H+ [periplasm] + Ferrocytochrome C [cytosol] + Periplasmic cytochromes c type oxidized [periplasm] <=> H+ [cytosol] + Ferricytochrome c [cytosol] + Periplasmic cytochromes c type - reduced [periplasm]
   Genes: Avin_10230

758. G. metallireducens core lipid A transport via ABC system (periplasm to extracellular) (GM1LIPAabctex)
   ATP [cytosol] + H2O [cytosol] + 4-Amino-4-deoxy-L-arabinose modified core oligosaccharide lipid A (G. metallireducens, variant 1) [periplasm] => H+ [cytosol] + ADP [cytosol] + Phosphate [cytosol] + 4-Amino-4-deoxy-L-arabinose modified core oligosaccharide lipid A (G. metallireducens, variant 1) [extracellular space]
   Genes: Avin_12810 and Avin_12800 and Avin_12820 and Avin_46800 and Avin_11670 and Avin_11680

759. G. metallireducens core lipid A transport via ABC system (periplasm to extracellular) (GM2LIPAabctex)
   ATP [cytosol] + H2O [cytosol] + 4-Amino-4-deoxy-L-arabinose modified core oligosaccharide lipid A (G. metallireducens, variant 2) [periplasm] => H+ [cytosol] + ADP [cytosol] + Phosphate [cytosol] + 4-Amino-4-deoxy-L-arabinose modified core oligosaccharide lipid A (G. metallireducens, variant 2) [extracellular space]
   Genes: Avin_12810 and Avin_12800 and Avin_12820 and Avin_46800 and Avin_11670 and Avin_11680

760. L-cysteate transport via ABC system (periplasm) (LCYSTabcpp)
   ATP [cytosol] + H2O [cytosol] + L-Cysteate [periplasm] => H+ [cytosol] + ADP [cytosol] + Phosphate [cytosol] + L-Cysteate [cytosol]
   Genes: (Avin_23460 and Avin_08090) or Avin_21300 or Avin_21980 or Avin_22550 or Avin_23060 or Avin_30480 or Avin_30910 or Avin_31130 or Avin_31750 or (Avin_44540 and Avin_21990) or Avin_14020

761. ATP synthase (four protons for one ATP) (ATPS4r), EC 3.6.3.14
   ADP [cytosol] + Phosphate [cytosol] + 4 H+ [extracellular space] <=> 3 H+ [cytosol] + ATP [cytosol] + H2O [cytosol]
   Genes: Avin_52170 and Avin_52180 and Avin_52190 and Avin_51800 and Avin_51890 and Avin_51920 and Avin_52150 and Avin_52160

762. Iron (II) transport via ABC system (FE2abc)
   Fe2+ [extracellular space] + ATP [cytosol] + H2O [cytosol] => H+ [cytosol] + ADP [cytosol] + Phosphate [cytosol] + Fe2+ [cytosol]
   Genes: (Avin_22720 and Avin_22730) or (Avin_47490 and Avin_47500)

763. D-fructose transport via PEP:Pyr PTS (FRUpts)
   Phosphoenolpyruvate [cytosol] + D-Fructose [extracellular space] => D-Fructose 1-phosphate [cytosol] + Pyruvate [cytosol]
   Genes: Avin_12210

764. Glycerol transport via channel (GLYCt)
   Glycerol [cytosol] <=> Glycerol [extracellular space]
   Genes: Avin_45700

765. Ammonia reversible transport (NH4t)
   Ammonium [extracellular space] <=> Ammonium [cytosol]
   Genes: Avin_47780

766. Phosphate transport via ABC system (PIabc), EC 3.6.3.27
   ATP [cytosol] + H2O [cytosol] + Phosphate [extracellular space] => H+ [cytosol] + ADP [cytosol] + 2 Phosphate [cytosol]
   Genes: Avin_48570

767. D-ribose transport via ABC system (RIBabc), EC 3.6.3.17
   ATP [cytosol] + H2O [cytosol] + D-Ribose [extracellular space] => H+ [cytosol] + D-Ribose [cytosol] + ADP [cytosol] + Phosphate [cytosol]
   Genes: Avin_04030 or Avin_37920 or Avin_49230 or Avin_50320 or Avin_51630 or (Avin_22090 and Avin_22100 and Avin_50300 and Avin_50310)

768. Ferredoxin:NAD oxidoreductase ( 2 protons traslocation) (RNF)
   3 H+ [cytosol] + NAD+ [cytosol] + Ferredoxin (reduced form 4:2) [cytosol] <=> 2 H+ [extracellular space] + NADH [cytosol] + Ferredoxin (oxidized form 4:2) [cytosol]
   Genes: (Avin_19220 or Avin_50700) and (Avin_19230 or Avin_50930) and (Avin_19240 or Avin_50940) and (Avin_19250 or Avin_50950) and (Avin_19260 or Avin_50960) and (Avin_19270 or Avin_50970)

769. Spermidine transport via ABC system (SPMDabc), EC 3.6.3.31
   Spermidine [extracellular space] + ATP [cytosol] + H2O [cytosol] => H+ [cytosol] + ADP [cytosol] + Phosphate [cytosol] + Spermidine [cytosol]
   Genes: Avin_48750 and Avin_48740 and Avin_48730 and Avin_48760

770. Magnesium transport via ABC system (MG2abc), EC 3.6.3.2
   ATP [cytosol] + Magnesium [extracellular space] + H2O [cytosol] => H+ [cytosol] + Magnesium [cytosol] + ADP [cytosol] + Phosphate [cytosol]
   Genes: Avin_02480

771. Copper transport via ABC system (Cuabc), EC 3.6.3.4
   Copper [extracellular space] + ATP [cytosol] + H2O [cytosol] => H+ [cytosol] + ADP [cytosol] + Phosphate [cytosol] + Copper [cytosol]
   Genes: Avin_19880

772. N2tr
   Nitrogen [extracellular space] <=> Nitrogen [cytosol]

773. Benzoate transport via diffusion (extracellular to periplasm) (BZtex)
   Benzoate [extracellular space] <=> Benzoate [periplasm]

774. Benzoate transport in via proton symport (periplasm) (BZt1pp)
   H+ [periplasm] + Benzoate [periplasm] <=> H+ [cytosol] + Benzoate [cytosol]

775. Phenol transport via diffusion (extra-organism to periplasm) (PHENOLtex)
   Phenol [periplasm] <=> Phenol [extracellular space]

776. Phenol transport in via proton symport (periplasm) (PHENOLt2pp)
   H+ [periplasm] + Phenol [periplasm] => H+ [cytosol] + Phenol [cytosol]

777. Raffinose transport transport via diffusion extracellular to periplasm (RAFFtex)
   Raffinose [extracellular space] <=> Raffinose [periplasm]
   Genes: Avin_52180

778. beta-D-mannuronate transport (periplasm) (POLMANNtpp)
   beta-D-mannuronate [cytosol] <=> beta-D-mannuronate [periplasm]
   Genes: Avin_10920

779. alginate transport (extracellular to periplasm) (ALGtex)
   Alginate [periplasm] <=> Alginate [extracellular space]
   Genes: Avin_10930 and Avin_10940

780. 2-oxobutanoate transport via diffusion (extracellular to periplasm) (2OBUTtex)
   2-Oxobutanoate [extracellular space] <=> 2-Oxobutanoate [periplasm]

781. 2-oxobutanoate transport out via proton symport (periplasm) (2OBUTt2ipp)
   H+ [cytosol] + 2-Oxobutanoate [cytosol] <=> H+ [periplasm] + 2-Oxobutanoate [periplasm]

782. 2 hydroxybutyrate transport (extracellular to periplasm) (2HBtex)
   2 Hydroxybutyrate [extracellular space] <=> 2 Hydroxybutyrate [periplasm]

783. 2 hydroxybutyrate transport (periplasm to cytoplasm) (2HBtpp)
   H+ [periplasm] + 2 Hydroxybutyrate [periplasm] <=> H+ [cytosol] + 2 Hydroxybutyrate [cytosol]

784. Glyoxylate transport (extracellular to periplasm) (GLXtex)
   Glyoxylate [extracellular space] <=> Glyoxylate [periplasm]

785. Glyoxylate transport (periplasm to cytoplasm) (GLXtpp)
   H+ [periplasm] + Glyoxylate [periplasm] <=> H+ [cytosol] + Glyoxylate [cytosol]

786. Glycogen transport (extracellular to periplasm) (GLYCOtex)
   Glycogen [extracellular space] <=> Glycogen [periplasm]

787. Glycogen transport (periplasm to cytoplasm) (GLYCOpp)
   H+ [periplasm] + Glycogen [periplasm] <=> H+ [cytosol] + Glycogen [cytosol]

788. D-Arabitol transport (extracellular to periplasm) (ABTDtex)
   D-Arabitol [extracellular space] <=> D-Arabitol [periplasm]

789. Xylitol transport (extracellular to periplasm) (XYLTtex)
   Xylitol [extracellular space] <=> Xylitol [periplasm]

790. Xylitol transport (periplasm to cytoplasm) (XYLTpp)
   H+ [periplasm] + Xylitol [periplasm] <=> H+ [cytosol] + Xylitol [cytosol]

791. L Sorbose transport (extracellular to periplasm) (SRBtex)
   L Sorbose [extracellular space] <=> L Sorbose [periplasm]

792. L Sorbose transport (periplasm to cytoplasm) (SRBpp)
   H+ [periplasm] + L Sorbose [periplasm] <=> H+ [cytosol] + L Sorbose [cytosol]

793. 5-Aminopentanoate transport (extracellular) (5APTNtex)
   5-Aminopentanoate [extracellular space] <=> 5-Aminopentanoate [periplasm]

794. 5-Aminopentanoate transport (periplasm to cytoplasm) (5APTNpp)
   H+ [periplasm] + 5-Aminopentanoate [periplasm] <=> H+ [cytosol] + 5-Aminopentanoate [cytosol]

795. Malonate transport (extracellular) (MALONtex)
   Malonate [extracellular space] <=> Malonate [periplasm]

796. Malonate transport (periplasm to cytoplasm) (MALONpp)
   H+ [periplasm] + Malonate [periplasm] <=> H+ [cytosol] + Malonate [cytosol]

797. L-cysteine uptake via ABC system (periplasm) (CYSabcpp), EC 3.6.3.21
   ATP [cytosol] + L-Cysteine [periplasm] + H2O [cytosol] => H+ [cytosol] + ADP [cytosol] + Phosphate [cytosol] + L-Cysteine [cytosol]
   Genes: Avin_12480 or Avin_14020 or Avin_18700 or Avin_21300 or Avin_21470 or Avin_21610 or Avin_23060 or Avin_24410 or Avin_29410 or Avin_29510 or Avin_29680 or Avin_30480 or Avin_31750 or Avin_44540 or Avin_48090 or Avin_11970 or Avin_34840 or Avin_19150 or Avin_29930

798. L-cysteine export via facilitated transport (CYStpp)
   L-Cysteine [cytosol] => L-Cysteine [periplasm]

799. L-isoleucine transport via ABC system (periplasm) (ILEabcpp)
   ATP [cytosol] + L-Isoleucine [periplasm] + H2O [cytosol] => H+ [cytosol] + ADP [cytosol] + Phosphate [cytosol] + L-Isoleucine [cytosol]
   Genes: Avin_19630 or (Avin_26110 and Avin_19620) or (Avin_26100 and Avin_19650) or (Avin_26120 and Avin_19610) or Avin_26090 or Avin_43710

800. L-isoleucine transport out via proton antiport (periplasm) (ILEt3pp)
   H+ [periplasm] + L-Isoleucine [cytosol] => H+ [cytosol] + L-Isoleucine [periplasm]
   Genes: Avin_43510 or Avin_43520 or Avin_43530 or Avin_43540 or Avin_43710 or Avin_43720 or Avin_43730 or Avin_43750 or Avin_43760 or Avin_43770 or Avin_43780

801. L-methionine transport via ABC system (periplasm) (METabcpp)
   ATP [cytosol] + L-Methionine [periplasm] + H2O [cytosol] => H+ [cytosol] + ADP [cytosol] + L-Methionine [cytosol] + Phosphate [cytosol]
   Genes: Avin_31530 or Avin_31520 or Avin_19760

802. L-methionine tranport out via proton antiport (periplasm) (METt3pp)
   H+ [periplasm] + L-Methionine [cytosol] => H+ [cytosol] + L-Methionine [periplasm]